Possible Homo sapiens genes, matched automatically to the figure's text: MYC, PRODH, PYCR1, NAMPT, OAT, GLS, SIRT1

Caption: Pathways activated by MYC and PI3K. Enzymes or pathways upregulated by MYC and PI3K are shown in red. Abbreviations are as shown in . NAD, total nicotinamide adenine dinucleotide; NADP, total nicotinamide adenine dinucleotide phosphate; NAM, nicotinamide; NAMPT, nicotinamide phosphoryl transferase; NMN, nicotinamide mononucleotide; OxPPP, oxidative arm of pentose phosphate pathway; PRPP, phosphoribosyl pyrophosphate; R-5-P, ribose-5-phosphate; SIRT1, sirtuin 1.
Paper: Proline Metabolism in Cell Regulation and Cancer Biology: Recent Advances and Hypotheses. James M. Phang. Antioxid Redox Signal. 2019 Feb 1;30(4):635-649. PMC6338564, F5
Pathway figure: Proline Metabolism in Cell Regulation and Cancer Biology: Recent Advances and Hypotheses
